Conotoxin Superfamily (Transporter Classification Database)
===========================================================

Conotoxin precursors are numerous and divergent in sequence, but they usually have 60 - 120 aas with an N-terminal TMS. They are processed to the active toxin that targets a variety of channels and receptors (SD Robinson and RS Norton, Mar. Drugs 2014, 12, 6058-6101. This Superfamily may be related to the Defensin and Huwentoxin Superfamilies. Conotoxins (CnTX) are bioactive peptides produced by marine molluscs belonging to Conus genus. The structures of these venomous peptides are linked with disulfide bonds formed by a high degree of post-translational modifications and glycosylation steps which increase the diversity and rates of their evolution (A. Gallo et al, 2020 PMID 32877656). A historical perspective of Conotoxins targeting voltage-gated sodium channels has appeared (Groome, 2023, PMID 37103349).
8.B.4 - The Conotoxin T (Conotoxin T) Family
8.B.10 - The Psalmotoxin-1 (PcTx1) Family
8.B.20 - The Australian Scorpion Toxin (Liotoxin) Family
8.B.22 - The P-Conotoxin Cystine Knot (P-CCK) Family
8.B.28 - The Mu-Conotoxin (Mu-Conotoxin) Family
8.B.32 - The Nicotinic Acetylcholine Receptor-targeting Alpha-Conotoxin (A-Conotoxin) Family
8.B.34 - The Sigma-Conotoxin (Sigma-Conotoxin) Family
8.B.36 - The Contulakin Lt (Contulakin Lt) Family
8.B.40 - The Conotoxin Con-ikot-ikot/Conopressin/Conophysin/Conodipine (CCCCC) Family